Utilization of cell wall components

Organism: Bacillus subtilis 168
Source: SubtiWiki functional category

Parent categories: Cellular processes > Cell envelope and cell division > Cell wall degradation/ turnover

Genes and their functions:
- amiE (BSU_01670): recycling of cell wall material
   product: N-acetylmuramyl-L-alanine amidase
   reaction: hydrolyzes the amide bond between MurNAc and the L-alanine residue of the stem peptide [PMID 20400549]; Hydrolyzes the link between N-acetylmuramoyl residues and L-amino acid residues in certain cell-wall glycopeptides
- gamA (BSU_02360): glucosamine utilization
   product: glucosamine-6-phosphate deaminase
   reaction: α-D-glucosamine 6-phosphate + H2O => β-D-fructose 6-phosphate + NH4+ (according to UniProt)
   kinetics: K(M): 3.0 mM [PMID 14343123]
- gamP (BSU_02350): glucosamine uptake and phosphorylation
   product: glucosamine-specific PTS, EIICBA
   EC: 2.7.1.69
   reaction: protein EIIA Npi-phospho-L-histidine + protein EIIB => protein EIIA + protein EIIB Npi-phospho-L-histidine/cysteine (according to UniProt)
   localization: membrane [PMID 18763711]
- gamR (BSU_02370): regulation of glucosamine utilization
   product: transcriptional regulator (GntR family)
   effectors: glucosamine-6-phosphate acts as molecular inducer that prevents GamR from binding to its operator sites in the promoter regions of the gamA-gamP and gamR-ybgB operons [PMID 24673833]
- glpQ (BSU_02130): glycerol-3-phosphate utilization, degradation of wall teichoic acid during phosphate starvation
   product: glycerolphosphate diester phosphodiesterase
   EC: 3.1.4.46
   reaction: exohydrolytic activity on wall teichoic acid, acts in concert with phoD [PMID 27780866]; removes glycerolphosphates from the free end of the unsubstituted wall teichoic acid up to the peptidoglycan linker [PMID 32047114]; sn-glycero-3-phosphoester + H2O => alcohol + H+ + sn-glycerol 3-phosphate (according to UniProt)
   localization: extracellular (signal peptide) [PMID 18957862]
- murP (BSU_01680): N-acetyl muramic acid uptake and phosphorylation
   product: N-acetyl muramic acid PTS permease, EIIBC component
   EC: 2.7.1.69
   reaction: transport and concomitant phosphorylation of N-acetyl muramic acid
- murQ (BSU_01700): cell wall turnover
   product: N-acetyl-muramic acid-6P etherase
   reaction: H2O + N-acetyl-D-muramate 6-phosphate => (R)-lactate + N-acetyl-D-glucosamine 6-phosphate (according to UniProt)
   modification: phosphorylation on Ser-2 [PMID 17218307]
- murR (BSU_01690): regulation of muramic acid utilization
   product: transcriptional repressor
- nagA (BSU_35010): N-acetylglucosamine utilization
   product: N-acetylglucosamine-6-phosphate deacetylase
   EC: 3.5.1.25
   reaction: H2O + N-acetyl-D-glucosamine 6-phosphate => acetate + D-glucosamine 6-phosphate (according to UniProt)
   kinetics: K(M): 1.4 mM [PMID 14343123]
- nagB (BSU_35020): N-acetylglucosamine utilization
   product: glucosamine-6-phosphate deaminase
   reaction: α-D-glucosamine 6-phosphate + H2O => β-D-fructose 6-phosphate + NH4+ (according to UniProt)
- nagZ (BSU_01660): cell wall recycling
   product: N-acetylglucosaminidase
   EC: 3.2.1.52
   reaction: cleaves muropeptides derived from peptidoglycan, but not peptidoglycan itself [PMID 20400549]; Hydrolysis of terminal non-reducing N-acetyl-D-hexosamine residues in N-acetyl-beta-D-hexosaminides (according to UniProt)
   localization: secreted (with signal peptide), remains to some extent cell wall-associated [PMID 20400549]
- ykfA (BSU_12970): unknown
- yqiI (BSU_24190): cell wall metabolism
   product: peptidoglycan hydrolase
   reaction: cell wall hydrolysis [PMID 22843846]
   localization: secreted (with N-terminal signal sequence for SEC-mediated transport) [PMID 22843846]
